MNXR155992: reaction in the MetaNetX namespace

Reaction: 2-amino-4-oxopentanoate (MNXM1092483) + NH4(+) (MNXM729302) + NADPH (MNXM738702) = (2R,4S)-2,4-diaminopentanoate (MNXM1092789) + NADP(+) (MNXM5) + H2O (WATER)
Not balanced or not checked.
Compounds:
- 2-amino-4-oxopentanoate (MNXM1092483; biggM:a24op)
- NH4(+) (MNXM729302; chebi:28938), H4N, charge 1, SMILES [H][N+]([H])([H])[H]
- NADPH (MNXM738702; chebi:57783), C21H26N7O17P3, charge -4, SMILES NC(=O)C1=CN([C@@H]2O[C@H](COP(=O)([O-])OP(=O)([O-])OC[C@H]3O[C@@H](N4C=NC5=C4N=CN=C5N)[C@H](OP(=O)([O-])[O-])[C@@H]3O)[C@@H](O)[C@H]2O)C=CC1
- (2R,4S)-2,4-diaminopentanoate (MNXM1092789; biggM:dap24)
- NADP(+) (MNXM5; chebi:58349), C21H25N7O17P3, charge -3, SMILES NC(=O)C1=CC=C[N+]([C@@H]2O[C@H](COP(=O)([O-])OP(=O)([O-])OC[C@H]3O[C@@H](N4C=NC5=C4N=CN=C5N)[C@H](OP(=O)([O-])[O-])[C@@H]3O)[C@@H](O)[C@H]2O)=C1
- H2O (WATER; mnx:WATER), H2O, charge 0, SMILES [H]O[H]

The same reaction in each source database:
- BiGG DOP1: Nicotinamide adenine dinucleotide phosphate - reduced + Ammonium + 2-amino-4-oxopentanoate = H2O H2O + Nicotinamide adenine dinucleotide phosphate + (2R,4S)-2,4-diaminopentanoate
